Curated chemical-gene interactions, Comparative Toxicogenomics Database
Organism: Rattus norvegicus

Effects on cell and tissue processes:
- the compound results in decreased regulation of heart rate, in Heart Atria (PMID 16368090)

Compound: 3-(3-(N-(2-(3,4-dimethoxyphenyl)ethyl)-N-methylamino)propyloxy)-5-phenyl-1,2,4-thiadiazole (MeSH C111116)
